Hnrnpa1 (MGI:MGI:104820)
GO-CAM causal activity model. Organism: Mus musculus.

Annotated activities:
- Hnrnpa1 acts causally upstream of or within alternative mRNA splicing, via spliceosome [PMID 15798186]
- Hnrnpa1 acts causally upstream of or within RNA splicing [PMID 15798186]
Other statements:
- Hnrnpa1 (located in nucleoplasm) [PMID 21984414]
- Hnrnpa1 (located in nucleus) [PMID 15615787]
- Hnrnpa1 (part of ribonucleoprotein complex) [PMID 18809582]